Relations of Saccharomyces cerevisiae 2-hydroxy fatty acid in KEGG, through Pathway Commons
These relations were computed from reaction records, so a cited paper may support only one of the underlying steps.

2-hydroxy fatty acid is produced from fatty acid.